Causal activity model. Organism: Saccharomyces cerevisiae S288C.

Other statements:
- SKI6 (located in nucleolus) [PMID 32554806]

Gene products: SKI6

Model: enabled by SKI6 Scer